Organism: Homo sapiens

Components:
1. TRPC1 (Short transient receptor potential channel 1, UniProt P48995)
2. TRPC4 (Short transient receptor potential channel 4, UniProt Q9UBN4)
3. TRPC5 (Short transient receptor potential channel 5, UniProt Q9UL62)

PDB structures: 8WPM, 8WPL
EMDB maps: EMD-37718, EMD-37719
Evidence: biological system reconstruction evidence based on paralogy evidence used in manual assertion (ECO:0005546)
References: PMID 32004513, PMID 38273937, PMID 22157757

Complex: Short transient receptor potential channel complex,TRPC1-TRPC4-TRPC5 variant
Complex Portal accession: CPX-25775

Non-selective, multimeric cation channel permeable by Na+ and Ca2+. Activators and modulators of channel activity may include endogenous and dietary lipids and metal ions such as Zn2+. Appear to play a role in a wide range of cellular processes that require calcium signaling.

Properties: Each protein in the tetrameric receptor complex contains six transmembrane (TM) helices. Following the S6 helix, a TRP helix or so-called TRP box runs parallel to the membrane surface and is believed to play an important role in gating of TRP channels. The cytoplasmic C-terminal of each chain contains a TRP helix (TRP box) which runs parallel to the membrane surface andmay play a role in TRP channel gating. In all TRPC1-containing heteromers, TRPC1 subunits significantly decreased calcium permeation.

Gene Ontology: regulation of cytosolic calcium ion concentration (GO:0051480); calcium channel activity (GO:0005262); cation channel complex (GO:0034703); calcium ion transmembrane transport (GO:0070588)